Emerging Key Role of the mGluR1-PKCG Signaling Pathway in the Pathogenesis of Spinocerebellar Ataxias: A Neurodevelopmental Viewpoint
The Emerging Key Role of the mGluR1-PKCγ Signaling Pathway in the Pathogenesis of Spinocerebellar Ataxias: A Neurodevelopmental Viewpoint. Qin-Wei Wu, et al. Int J Mol Sci. 2022 Aug;23(16):9169. PMC9409119, F2

A shared mGluR1-PKCγ signaling pathway associated with SCA pathogenesis and Purkinje cell dendritic development. Several proteins which are components of the mGluR1-PKCγ signaling pathway are encoded by genes mutations of which are known to be causing SCA (labeled in blue). The common molecules RGS8, Inpp5a and Stk17b have been reported to be dysregulated in at least four different forms of SCA (labeled in red) and are directly involved in the mGluR1-PKCγ signaling pathway.

Automatic matches of the figure's words to Homo sapiens gene names (unchecked): RGS8, INPP5A, STK17B
